Physiopathology of septic DIC
Emerging role of nucleic acid aptamers in sepsis-induced coagulopathy: Future perspectives in diagnostics and therapeutics. Maeva Martin, et al. Ann Intensive Care. 2026;16(NA). PMC12934434, F1

Physiopathology of septic DIC. Activated immune cells release cytokines which leads to the degradation of the endothelial glycocalyx, contributing to endothelial cell activation and leukocytes and platelet adhesion on endothelium. Coagulation cascade, which is activated by phosphatidylserine exposed on microvesicles, activated platelets and TF expression on immune and endothelial cells, results in microthrombus formation. Furthermore, pro-inflammatory state and damaged endothelial cells are associated to downregulation of endogenous anticoagulants and to decrease of fibrinolysis. Additionally, complement system interacts with coagulation cascade to activate each other and amplify pro-inflammatory state by its anaphylatoxin release. PAMP: pathogen associated molecular pattern, DAMP: damage associated molecular pattern, PRR: pattern recognition receptor, TF: tissue factor, NET: neutrophil extracellular trap, AT: antithrombin, TM: thrombomodulin, APC: activated protein C, TFPI: tissue factor pathway inhibitor, uPA: urokinase plasminogen activator, tPA: tissue-type plasminogen activator, PAI-1: plasminogen activator inhibitor type-1

Possible Homo sapiens genes, matched automatically to the figure's text: TF, APC, TFPI, PLG
Possible Mus musculus genes, matched automatically to the figure's text: Apc, tm, Tfpi, Plg
